Regulation of Tat2 sorting to the vacuole
Distribution and Functions of Sterols and Sphingolipids. J. Thomas Hannich, et al. Cold Spring Harb Perspect Biol. 2011 May;3(5):a004762. PMC3101845, Figure 1

Regulation of Tat2 sorting to the vacuole. (Upper left) Following starvation, the TOR signaling pathway is inactivated. This leads to ubiquitin-dependent sorting of both newly synthesized and plasma membrane-localized Tat2 to the vacuole. (Upper right) Exogeneous PHS down-regulates Tat2, possibly by ubiquitination and vacuolar sorting. Signals activated by PHS remain to be elucidated. (Lower) In erg mutants, Tat2 is inappropriately ubiquitinated and sorted to the vacuole, not the plasma membrane. One possible reason is that Tat2 is misfolded by the altered sterol and sphingolipid composition. Alternatively, the sterol mutants may be defective in nutrient sensing.
